Organism: Homo sapiens
Source: CancerGeneCensus, tumour types somatic

Members (2):
CD79A, CD79B

Category: DLBCL;WM